Protein: CEP68 (centrosomal protein 68)
Species: Homo sapiens
Database: PhosphoSitePlus regulatory sites
Protein type: Cytoskeletal
UniProt: Q76N32

Modified sites with a known effect (1):
- S332 phosphorylation: ADPVLQDsGVDLDSF | function: protein degradation | process: cytoskeletal reorganization | note: Centriole separation | PMID 25503564
